RHEA:49880: (5Z,8Z,11Z,14Z)-eicosatetraenoate + reduced [NADPH--hemoprotein reductase] + O2 = (11R,12S)-epoxy-(5Z,8Z,14Z)-eicosatrienoate + oxidized [NADPH--hemoprotein reductase] + H2O + H(+)

Left side:
- (5Z,8Z,11Z,14Z)-eicosatetraenoate [arachidonate]: CHEBI:32395; formula C20H31O2, charge -1; SMILES CCCCC/C=C\C/C=C\C/C=C\C/C=C\CCCC(=O)[O-]
- reduced [NADPH--hemoprotein reductase]: GENERIC:11964; reactive part FMNH2 (CHEBI:57618)
- O2 [dioxygen]: CHEBI:15379; formula O2, charge 0; SMILES O=O
Right side:
- (11R,12S)-epoxy-(5Z,8Z,14Z)-eicosatrienoate [(11R,12S)-EET(1−)]: CHEBI:131970; formula C20H31O3, charge -1; SMILES CCCCC/C=C\C[C@@H]1O[C@@H]1C/C=C\C/C=C\CCCC(=O)[O-]
- oxidized [NADPH--hemoprotein reductase]: GENERIC:11965; reactive part FMN (CHEBI:58210)
- H2O [water]: CHEBI:15377; formula H2O, charge 0; SMILES O
- H(+) [hydron]: CHEBI:15378; formula H, charge 1; SMILES [H+]
Reaction SMILES (left to right): CCCCC/C=C\C/C=C\C/C=C\C/C=C\CCCC(=O)[O-].CC1=C(C)C=C2C(=C1)NC1=C(NC(=O)NC1=O)N2C[C@H](O)[C@H](O)[C@H](O)COP(=O)([O-])[O-].O=O>>CCCCC/C=C\C[C@@H]1O[C@@H]1C/C=C\C/C=C\CCCC(=O)[O-].CC1=C(C)C=C2C(=C1)/N=C1/C(=O)[N-]C(=O)N=C1N2C[C@H](O)[C@H](O)[C@H](O)COP(=O)([O-])[O-].[H]O[H].[H+]
Status: approved, chemically balanced.
Gene Ontology function: GO:0008405 arachidonate 11,12-epoxygenase activity
Specific form of: (5Z,8Z,11Z,14Z)-eicosatetraenoate + reduced [NADPH--hemoprotein reductase] + O2 = 11,12-epoxy-(5Z,8Z,14Z)-eicosatrienoate + oxidized [NADPH--hemoprotein reductase] + H2O + H(+) (RHEA:51480)

Enzymes curated in Swiss-Prot (25 proteins, 14 organisms):
- Homo sapiens (Human): CYP1A1, Cytochrome P450 1A1 (P04798; physiological direction left-to-right; experimental; PMID:20972997); CYP2C8, Cytochrome P450 2C8 (P10632; physiological direction left-to-right; experimental; PMID:7574697, PMID:15766564); CYP2D6, Cytochrome P450 2D6 (P10635; physiological direction left-to-right; experimental; PMID:20972997); CYP2C9, Cytochrome P450 2C9 (P11712; physiological direction left-to-right; experimental; PMID:7574697); CYP2C19, Cytochrome P450 2C19 (P33261; physiological direction left-to-right; experimental; PMID:20972997); CYP2J2, Cytochrome P450 2J2 (P51589; physiological direction left-to-right; experimental; PMID:8631948); CYP1B1, Cytochrome P450 1B1 (Q16678; physiological direction left-to-right; experimental; PMID:20972997)
- Mus musculus (Mouse): Cyp2c23, Cytochrome P450 2C44 (E9Q5K4; physiological direction left-to-right; experimental; PMID:15084647); Cyp1a1, Cytochrome P450 1A1 (P00184; physiological direction left-to-right; by similarity); Cyp1b1, Cytochrome P450 1B1 (Q64429; physiological direction left-to-right; by similarity)
- Rattus norvegicus (Rat): Cyp1a1, Cytochrome P450 1A1 (P00185; physiological direction left-to-right; experimental; PMID:20972997); Cyp2c11, Cytochrome P450 2C11 (P08683; physiological direction left-to-right; experimental; PMID:10491410); Cyp2c23, Cytochrome P450 2C23 (P24470; physiological direction left-to-right; experimental; PMID:10491410); Cyp1b1, Cytochrome P450 1B1 (Q64678; physiological direction left-to-right; experimental; PMID:20972997)
- Balaenoptera acutorostrata (Common minke whale) (Balaena rostrata): CYP1A1, Cytochrome P450 1A1 (Q3LFU0; physiological direction left-to-right; by similarity)
- Canis lupus familiaris (Dog) (Canis familiaris): CYP1A1, Cytochrome P450 1A1 (P56590; physiological direction left-to-right; by similarity)
- Cavia porcellus (Guinea pig): CYP1A1, Cytochrome P450 1A1 (Q06367; physiological direction left-to-right; by similarity)
- Felis catus (Cat) (Felis silvestris catus): CYP1A1, Cytochrome P450 1A1 (Q5KQT7; physiological direction left-to-right; by similarity)
- Macaca fascicularis (Crab-eating macaque) (Cynomolgus monkey): CYP1A1, Cytochrome P450 1A1 (P33616; physiological direction left-to-right; by similarity)
- Macaca mulatta (Rhesus macaque): CYP1A1, Cytochrome P450 1A1 (Q6GUR1; physiological direction left-to-right; by similarity)
- Mesocricetus auratus (Golden hamster): CYP1A1, Cytochrome P450 1A1 (Q00557; physiological direction left-to-right; by similarity)
- Oryctolagus cuniculus (Rabbit): CYP1A1, Cytochrome P450 1A1 (P05176; physiological direction left-to-right; by similarity)
- Ovis aries (Sheep): CYP1A1, Cytochrome P450 1A1 (P56591; physiological direction left-to-right; by similarity)
- Pan paniscus (Pygmy chimpanzee) (Bonobo): CYP2D6, Cytochrome P450 2D6 (Q2XNC9; physiological direction left-to-right; by similarity)
- Pan troglodytes (Chimpanzee): CYP2D6, Cytochrome P450 2D6 (Q2XNC8; physiological direction left-to-right; by similarity)

Literature: PMID:20972997, PMID:8631948, PMID:15084647, PMID:10491410, PMID:7574697
